Organism: Homo sapiens
Source: CollecTRI2
Regulator class: DNA-binding transcription factor
Content: signed links from curated resources and from text mining of abstracts (ExTRI2); counts in brackets are statements of an increase or a decrease

Repressed targets (5):
- FOXM1 (forkhead box M1): ExTRI2; PMID 35945194
- HIC1 (HIC ZBTB transcriptional repressor 1): ExTRI2; PMID 22315224
- CDKN2A (cyclin dependent kinase inhibitor 2A): ExTRI2; PMID 26494712
- HOXA9 (homeobox A9): SIGNOR (0 up, 3 down); PMID 20565746
- HOXA10 (homeobox A10): SIGNOR (0 up, 3 down); PMID 20565746

Targets with no sign in the literature, given a positive sign by the database's default rules (12):
- GABRB1 (gamma-aminobutyric acid type A receptor subunit beta1): ExTRI2; PMID 23879974
- MYT1 (myelin transcription factor 1): ExTRI2; PMID 18285464
- EPC2 (enhancer of polycomb 2): ExTRI2; PMID 32820570
- BRD8 (bromodomain containing 8): ExTRI2; PMID 32820570
- MBTD1 (mbt domain containing 1): ExTRI2; PMID 32820570
- MAPT (microtubule associated protein tau): ExTRI2; PMID 7533559, 21910444, 17191139
- FBXW7 (F-box and WD repeat domain containing 7): ExTRI2; PMID 29846670
- JAZF1 (JAZF zinc finger 1): ExTRI2; PMID 34074959
- WNT1 (Wnt family member 1): ExTRI2; PMID 18285464
- EZH2 (enhancer of zeste 2 polycomb repressive complex 2 subunit): ExTRI2; PMID 18285464
- CDH1 (cadherin 1): ExTRI2; PMID 29846670
- TP53 (tumor protein p53): ExTRI2; PMID 23150668

Regulator: PHF1 (PHD finger protein 1)
